Pathway: LPS lipid A biosynthesis
Organism: Aliivibrio salmonicida (strain LFI1238) (Vibrio salmonicida (strain LFI1238))

Class: Bacterial outer membrane biogenesis

Member: Bifunctional protein GlmU, gene glmU (VSAL_I3057), UniProt B6EHG2, EC 2.7.7.23, 2.3.1.157
  alpha-D-glucosamine 1-phosphate + acetyl-CoA = N-acetyl-alpha-D-glucosamine 1-phosphate + CoA + H(+) [RHEA:13725]
  N-acetyl-alpha-D-glucosamine 1-phosphate + UTP + H(+) = UDP-N-acetyl-alpha-D-glucosamine + diphosphate [RHEA:13509]
  Cofactors: Mg(2+)
  Location: Cytoplasm
  Function: Catalyzes the last two sequential reactions in the de novo biosynthetic pathway for UDP-N-acetylglucosamine (UDP-GlcNAc). The C-terminal domain catalyzes the transfer of acetyl group from acetyl coenzyme A to glucosamine-1-phosphate (GlcN-1-P) to produce N-acetylglucosamine-1-phosphate (GlcNAc-1-P), which is converted into UDP-GlcNAc by the transfer of uridine 5-monophosphate (from uridine 5-triphosphate), a reaction catalyzed by the N-terminal domain.
  Evidence for the pathway: by sequence model
Member: Lipid-A-disaccharide synthase, gene lpxB (VSAL_I2414), UniProt B6EJW7, EC 2.4.1.182
  a lipid X + a UDP-2-N,3-O-bis[(3R)-3-hydroxyacyl]-alpha-D-glucosamine = a lipid A disaccharide + UDP + H(+) [RHEA:67828]
  Evidence for the pathway: by sequence model
